Text mining of the figure suggests these Homo sapiens genes: AMD1, DHPS, PIEZO1, DOHH, EIF5A, EIF5, EIF5AL1, ABL2, RERE, ODC1, SLC25A21, PRDX2

Caption: The polyamine biosynthetic pathway. Enzymes are shown in bold. The polyamine biosynthetic enzymes are arginase (ARG), ornithine decarboxylase (ODC), spermidine synthase (SPDSYN), and S-adenosylmethionine decarboxylase (ADOMETDC), the latter depicted with prozyme. Downstream reactions are catalyzed by trypanothione synthetase/amidase (TSA), a bifunctional enzyme that forms trypanothione, and by deoxyhypusine synthase (DHS) and deoxyhypusine hydroxylase (DOHH) that in consecutive reactions catalyze the hypusination and activation of eIF5A. The enzymes and metabolites unique to trypanosomatids, prozyme, TSA, and trypanothione, are shown in red, while the synthesis of spermine and the back-conversion of spermidine to putrescine, present only in mammalian cells and not in Leishmania, are denoted in green.
Paper: Polyamine Metabolism in Leishmania Parasites: A Promising Therapeutic Target. Nicola S. Carter, et al. Med Sci (Basel). 2022 Jun;10(2):24. PMC9149861, F2
Pathway figure: Polyamine Metabolism in Leishmania Parasites: A Promising Therapeutic Target
